Pathway: S-adenosyl-L-methionine biosynthesis
Organism: Yersinia pseudotuberculosis serotype O:1b (strain IP 31758)

Class: Amino-acid biosynthesis

Sub-pathway: S-adenosyl-L-methionine from L-methionine
Step 1 of 1: S-adenosylmethionine synthase, gene metK (YpsIP31758_0841), UniProt A7FEZ7, EC 2.5.1.6
  L-methionine + ATP + H2O = S-adenosyl-L-methionine + phosphate + diphosphate [RHEA:21080]
  Cofactors: Mg(2+), K(+)
  Location: Cytoplasm
  Evidence for the pathway: by sequence model
